Possible mechanisms of ERBeta-induced autophagy in tumor cells
Molecular mechanisms of estrogen receptor β-induced apoptosis and autophagy in tumors: implication for treating osteosarcoma. Zheng-ming Yang, et al. J Int Med Res. 2019 Oct;47(10):4644-4655. PMC6833400, Figure 2

Possible mechanisms of ERβ-induced autophagy in tumor cells. Estrogen/ERβ signaling regulates expression of the autophagy-associated markers LC3-I/LC-3II and p62, and is involved in autophagy induction in tumors cells by inhibiting the PI3K/AKT/mTOR pathway and activating the AMPK pathway. ERβ, estrogen receptor β; AMPK, 5' AMP-activated protein kinase; PI3K, phosphoinositide 3-kinase; AKT, protein kinase B; mTOR, mammalian target of rapamycin; NF-κB, nuclear factor κ-light-chain-enhancer of activated B cells; BCL-2, B-cell lymphoma 2.

Text mining of the figure suggests these Homo sapiens genes: AKT3, AKT1, AKT2, MFAP1, PRKAG2, PRKAG3, PRKAA1, PRKAA2, PRKAB1, PRKAB2, PRKAG1, MTOR
